perfluorododecanoic acid
Rattus norvegicus, Comparative Toxicogenomics Database, MeSH C522391

Perfluorododecanoic acid results in decreased expression of protein:
- Akap4, Alb, Cops8, Cox5a, Csk, Cuta, Ddt, Efhd2, Fth1, Glod4, Ift20, Impa1, Krt10, Krt14, Krt16, Park7, Pebp1, Pitpna, Psmf1, Ranbp1, Stmn1, Ube2n, Uqcrh, Ywhae (PMID 19854247)
- Abhd14b, Actg1, Acy1, Adk, Ahcy, Aldh2, Aldh9a1, Cps1, Crym, Ethe1, Gc, Gmfb, Idh3a, Ivd, Lhpp, P4hb, Pbld1, Prdx2, Prdx4, Pzp2, Rgn, Serpina3c, Sult1c3 (PMID 26168851)
- Cyp17a1, Hsd11b1, Lhcgr, Ppargc1a, Scarb1, Sirt1 (PMID 30489073)
- Dhh, Fshb, Fshr, Hsd3b1, Sox9 (PMID 33774092)
- Gsk3a, Gsk3b, Pdpk1 (PMID 23353032)
- Cyp11a1, Star (PMID 19397962)
- Lhb (PMID 17400581)

Perfluorododecanoic acid results in increased expression of protein:
- Acot1, Acot2, Alb, Cops4, Ctsa, Ddah1, Dlat, Ech1, Gpd1, Haao, Hadha, Hpx, Hspa8, Hspa9, Hspd1, Itpa, Krt8, Mdh1, Ndufv2, Pdhb, Phb1, Ppara, Rbp4, Suclg2, Suox, Tpm1, Trap1, Uqcrc1 (PMID 26168851)
- Acp1, Arhgdib, Fhit, Gmfg, Ido1, Ntan1 (PMID 19854247)

Perfluorododecanoic acid results in decreased expression of mRNA:
- Cyp11a1, Cyp17a1, Hsd17b3, Hsd3b1, Scarb1, Star (PMID 17400581)
- Fshb, Gnrhr, Igf1, Igf1r, Il1a, Lhb (PMID 19397962)
- Esr1, Esr2, Hsd17b1, Lhcgr (PMID 19429406)
- Atp5pd, Csk, Sod1 (PMID 19854247)
- Dhh, Fshr, Sox9 (PMID 33774092)
- Cps1 (PMID 26168851)
- Fasn (PMID 23353032)
- Hsd11b1 (PMID 30489073)

Perfluorododecanoic acid results in increased expression of mRNA:
- Akap4, Cox5a, Cox5b, Fth1, Pebp1, Uqcrh, Ywhae (PMID 19854247)
- Acot1, Acot2, Cyp4a1, Ech1, Hadha, Ppara (PMID 26168851)
- Fdft1, Hadhb, Hhex, Pax8 (PMID 22071372)
- Cd36, Scd, Srebf1 (PMID 23353032)

Perfluorododecanoic acid affects the expression of mRNA:
- Hsd17b2, Hsd3b1, Lhcgr, Scarb1, Srd5a1, Star (PMID 33774092)
- Apoa4, Hadha (PMID 22071372)
- Ar (PMID 19397962)

Perfluorododecanoic acid affects the expression of protein:
- Hsd17b3, Hsd3b1, Lhcgr, Scarb1, Star (PMID 33774092)
- Hspa5, Pdia6 (PMID 26168851)

Perfluorododecanoic acid results in decreased expression of protein modified form:
- Gsk3a, Gsk3b, Irs1, Pdpk1 (PMID 23353032)

Perfluorododecanoic acid results in decreased activity of protein:
- Hsd3b1 (PMID 36122607)
- Pdpk1 (PMID 23353032)
- Srd5a1 (PMID 38574835)

Perfluorododecanoic acid results in decreased secretion of protein:
- Fshb, Lhb (PMID 30489073)

Perfluorododecanoic acid results in decreased phosphorylation of protein:
- Akt2 (PMID 30489073)

Interactions in context:
- perfluorododecanoic acid inhibits the reaction [GW 6471 results in decreased expression of ACOT1 mRNA] (PMID 26168851)
- perfluorododecanoic acid inhibits the reaction [pirinixic acid results in increased expression of ACOT1 mRNA] (PMID 26168851)
- PPARA mRNA promotes the reaction [perfluorododecanoic acid results in increased expression of ACOT1 mRNA] (PMID 26168851)
- perfluorododecanoic acid inhibits the reaction [GW 6471 results in decreased expression of ACOT2 mRNA] (PMID 26168851)
- perfluorododecanoic acid inhibits the reaction [pirinixic acid results in increased expression of ACOT2 mRNA] (PMID 26168851)
- PPARA mRNA promotes the reaction [perfluorododecanoic acid results in increased expression of ACOT2 mRNA] (PMID 26168851)
- PPARA mRNA promotes the reaction [perfluorododecanoic acid results in decreased expression of ALDH2 protein] (PMID 26168851)
- PPARA mRNA inhibits the reaction [perfluorododecanoic acid results in decreased expression of CPS1 mRNA] (PMID 26168851)
- perfluorododecanoic acid inhibits the reaction [GW 6471 results in decreased expression of CYP4A1 mRNA] (PMID 26168851)
- perfluorododecanoic acid inhibits the reaction [pirinixic acid results in increased expression of CYP4A1 mRNA] (PMID 26168851)
- PPARA mRNA promotes the reaction [perfluorododecanoic acid results in increased expression of ECH1 mRNA] (PMID 26168851)
- GSK3A protein affects the susceptibility to perfluorododecanoic acid (PMID 23353032)
- GSK3B protein affects the susceptibility to perfluorododecanoic acid (PMID 23353032)
- PPARA mRNA promotes the reaction [perfluorododecanoic acid results in increased expression of HADHA mRNA] (PMID 26168851)
- perfluorododecanoic acid inhibits the reaction [GW 6471 results in decreased expression of PPARA mRNA] (PMID 26168851)
- perfluorododecanoic acid inhibits the reaction [pirinixic acid results in increased expression of PPARA mRNA] (PMID 26168851)
- PPARA mRNA inhibits the reaction [perfluorododecanoic acid results in increased abundance of Reactive Oxygen Species] (PMID 26168851)
- PPARA mRNA results in increased susceptibility to perfluorododecanoic acid (PMID 26168851)

Effects on cell and tissue processes:
- [perfluorododecanoic acid results in increased negative regulation of protein serine/threonine kinase activity] which results in decreased AMP-activated protein kinase activity, in Testis (PMID 30489073)
- perfluorododecanoic acid results in decreased cell population proliferation, in Pituitary Gland, Cell Line (PMID 23539207)
- perfluorododecanoic acid results in decreased cell population proliferation, in Leydig Cells (PMID 33774092)
- perfluorododecanoic acid results in decreased cognition, in Brain (PMID 28402547)
- perfluorododecanoic acid inhibits the reaction [FGF2 protein results in increased DNA biosynthetic process], in Seminiferous Tubules, Adult Germline Stem Cells, Leydig Cells, Cells, Cultured (PMID 33774092)
- perfluorododecanoic acid inhibits the reaction [[FGF2 protein results in increased DNA biosynthetic process] which results in increased testosterone secretion], in Seminiferous Tubules, Adult Germline Stem Cells, Leydig Cells, Cells, Cultured (PMID 33774092)
- perfluorododecanoic acid results in increased histone H3-K27 trimethylation, in Testis (PMID 33774092)
- perfluorododecanoic acid inhibits the reaction [ethylene dimethanesulfonate results in increased Leydig cell differentiation], in Seminiferous Tubules, Stem Cells (PMID 33774092)
- perfluorododecanoic acid inhibits the reaction [[Lithium co-treated with LHB protein] results in increased Leydig cell differentiation], in Adult Germline Stem Cells (PMID 33774092)
- perfluorododecanoic acid inhibits the reaction [[[Lithium co-treated with LHB protein] results in increased Leydig cell differentiation] which results in increased testosterone secretion], in Adult Germline Stem Cells (PMID 33774092)
- perfluorododecanoic acid results in increased lipid oxidation, in Hepatocytes, Cells, Cultured (PMID 26168851)
- [perfluorododecanoic acid results in increased lipid oxidation] which results in increased abundance of Thiobarbituric Acid Reactive Substances, in Hepatocytes, Cells, Cultured (PMID 26168851)
- perfluorododecanoic acid affects lipid transport involved in lipid storage, in Liver (PMID 23353032)
- [perfluorododecanoic acid results in decreased expression of [GSK3A protein co-treated with GSK3B protein]] which affects lipid transport involved in lipid storage, in Liver (PMID 23353032)
- perfluorododecanoic acid results in increased negative regulation of cell population proliferation, in Leydig Cells, Cells, Cultured (PMID 30489073)
- perfluorododecanoic acid affects negative regulation of insulin receptor signaling pathway, in Liver (PMID 23353032)
- perfluorododecanoic acid results in increased negative regulation of multicellular organism growth, in Body Regions (PMID 30489073)
- perfluorododecanoic acid affects negative regulation of phosphatidylinositol 3-kinase activity, in Liver (PMID 23353032)
- perfluorododecanoic acid affects negative regulation of phosphatidylinositol 3-kinase signaling, in Liver (PMID 23353032)
- [perfluorododecanoic acid results in decreased expression of SREBF1 mRNA] which affects negative regulation of phosphatidylinositol 3-kinase signaling, in Liver (PMID 23353032)
- perfluorododecanoic acid affects negative regulation of protein kinase B signaling, in Liver (PMID 23353032)
- [perfluorododecanoic acid results in decreased expression of SREBF1 mRNA] which affects negative regulation of protein kinase B signaling, in Liver (PMID 23353032)
- perfluorododecanoic acid results in increased negative regulation of protein serine/threonine kinase activity, in Testis (PMID 30489073)
- perfluorododecanoic acid results in increased negative regulation of testosterone secretion, in Serum (PMID 30489073)
- perfluorododecanoic acid results in increased positive regulation of apoptotic process, in Leydig Cells, Cells, Cultured (PMID 30489073)
- perfluorododecanoic acid results in decreased positive regulation of glutathione peroxidase activity, in Hepatocytes, Cells, Cultured (PMID 26168851)
- perfluorododecanoic acid results in decreased positive regulation of mitochondrial membrane potential, in Leydig Cells, Cells, Cultured (PMID 30489073)
- GW 6471 promotes the reaction [perfluorododecanoic acid results in increased positive regulation of reactive oxygen species biosynthetic process], in Hepatocytes, Cells, Cultured (PMID 26168851)
- perfluorododecanoic acid inhibits the reaction [pirinixic acid results in decreased positive regulation of reactive oxygen species biosynthetic process], in Hepatocytes, Cells, Cultured (PMID 26168851)
- perfluorododecanoic acid promotes the reaction [GW 6471 results in increased positive regulation of reactive oxygen species biosynthetic process], in Hepatocytes, Cells, Cultured (PMID 26168851)
- perfluorododecanoic acid results in increased positive regulation of reactive oxygen species biosynthetic process, in Hepatocytes, Cells, Cultured (PMID 26168851)
- perfluorododecanoic acid results in increased positive regulation of reactive oxygen species biosynthetic process, in Leydig Cells, Cells, Cultured (PMID 30489073)
- pirinixic acid inhibits the reaction [perfluorododecanoic acid results in increased positive regulation of reactive oxygen species biosynthetic process], in Hepatocytes, Cells, Cultured (PMID 26168851)
- perfluorododecanoic acid results in increased positive regulation of superoxide dismutase activity, in Hepatocytes, Cells, Cultured (PMID 26168851)
- perfluorododecanoic acid affects regulation of protein phosphorylation, in Liver (PMID 23353032)
- perfluorododecanoic acid inhibits the reaction [ethylene dimethanesulfonate results in increased spermatogenesis], in Epididymis (PMID 33774092)
- perfluorododecanoic acid affects testosterone biosynthetic process, in Serum (PMID 33774092)
- [perfluorododecanoic acid affects testosterone biosynthetic process] which results in decreased abundance of Testosterone, in Serum (PMID 33774092)
- perfluorododecanoic acid inhibits the reaction [FGF2 protein results in increased testosterone secretion], in Seminiferous Tubules, Adult Germline Stem Cells, Leydig Cells, Cells, Cultured (PMID 33774092)
- perfluorododecanoic acid inhibits the reaction [[Lithium co-treated with LHB protein] results in increased testosterone secretion], in Adult Germline Stem Cells (PMID 33774092)
